UDP-N-acetyl-alpha-D-glucosamine biosynthesis in Alkaliphilus oremlandii (strain OhILAs) (Clostridium oremlandii (strain OhILAs))

Class: Nucleotide-sugar biosynthesis

Sub-pathway: N-acetyl-alpha-D-glucosamine 1-phosphate from alpha-D-glucosamine 6-phosphate (route II)
Step 2 of 2: Bifunctional protein GlmU, gene glmU (Clos_2646), UniProt A8MK45, EC 2.7.7.23, 2.3.1.157
  alpha-D-glucosamine 1-phosphate + acetyl-CoA = N-acetyl-alpha-D-glucosamine 1-phosphate + CoA + H(+) [RHEA:13725]
  N-acetyl-alpha-D-glucosamine 1-phosphate + UTP + H(+) = UDP-N-acetyl-alpha-D-glucosamine + diphosphate [RHEA:13509]
  Cofactors: Mg(2+)
  Location: Cytoplasm
  Evidence for the pathway: by sequence model

Sub-pathway: UDP-N-acetyl-alpha-D-glucosamine from N-acetyl-alpha-D-glucosamine 1-phosphate
Step 1 of 1: Bifunctional protein GlmU, gene glmU (Clos_2646), UniProt A8MK45, EC 2.7.7.23, 2.3.1.157
  alpha-D-glucosamine 1-phosphate + acetyl-CoA = N-acetyl-alpha-D-glucosamine 1-phosphate + CoA + H(+) [RHEA:13725]
  N-acetyl-alpha-D-glucosamine 1-phosphate + UTP + H(+) = UDP-N-acetyl-alpha-D-glucosamine + diphosphate [RHEA:13509]
  Cofactors: Mg(2+)
  Location: Cytoplasm
  Evidence for the pathway: by sequence model
